Candidate Homo sapiens genes, from OCR of the figure and alias matching: MALAT1, STAT1, MFGE8, STAT3, GAS5, H19, NLRP3, HOTAIR, KLF3-AS1, HIF1A, VEGFA

Caption: Role of lncRNAs in main phases of diabetic wound healing. The lncRNAs depicted include H19, MALAT1, GAS5, HOTAIR, ANRIL, and KLF3-AS1. H19 participates in all phases of wound healing. It promotes inflammation through the regulation of the PPARγ/STAT3 pathway. In angiogenesis, H19 regulates PI3K-Akt signaling. H19 enhances the proliferation and migration of keratinocytes and inhibits pyroptosis by suppressing the activation of NLRP3. Conversely, H19 can also inhibit keratinocyte proliferation and migration by targeting miR-17-5p and upregulating RUNX1. MALAT1 promotes an anti-inflammatory response by targeting miR-1914-3p and activating MFGE8. Additionally, MALAT1 regulates the EMT in keratinocytes through the regulation of TGFβ1-induced EMT. GAS5 induces STAT1 to promote M1 macrophage activation, while its reduction favors M2 macrophage polarization and benefits wound healing. It also promotes angiogenesis by activating the HIF1A/VEGFA pathway. HOTAIR, ANRIL, and KLF3-AS1 are primarily involved in promoting angiogenesis: HOTAIR activates VEGF to enhance angiogenesis, ANRIL modulates the HIF1A/VEGFA pathway, and KLF3-AS1 promotes angiogenesis by targeting miR-383 and upregulating VEGFA expression. Long non-coding RNAs (lncRNAs); extracellular matrix (ECM); milk fat globule-EGF factor 8 protein (MFGE8); peroxisome proliferator-activated receptor gamma/Signal transducer and activator of transcription 3 (PPARY/STAT3); Signal transducer and activator of transcription 1 (STAT1); hypoxia-inducible factor 1-alpha/Vascular endothelial growth factor A (HIF1A/VEGFA); Phosphatidylinositol-3 Kinase-AKT (PI3K-Akt); Vascular endothelial growth factor (VEGF); Transforming growth factor beta 1/Epithelial-mesenchymal transition (TGF-β1/EMT); NOD-like receptor family pyrin domain-containing 3 (NLRP3)
Paper: The emerging modulators of non-coding RNAs in diabetic wound healing. Sis Aghayants, et al. Front Endocrinol (Lausanne). 2024;15(NA). PMC11493653, F3
Pathway figure: LncRNAs in main phases of diabetic wound healing
